Type: protein
Organism: Homo sapiens

Targets:
[this protein] up-regulates ERCC3 by binding. PMID 10024882
[this protein] is a component of TFIIH (complex). PMID 30860024

Regulator: ERCC2
Identifier: P18074
Protein name: General transcription and DNA repair factor IIH helicase subunit XPD